Pathway figure: Potential Role of Polyphenols in Oxidative Stress and Inflammation Induced by Gut Microbiota in Alzheimer’s Disease
Paper: The Potential Role of Polyphenols in Oxidative Stress and Inflammation Induced by Gut Microbiota in Alzheimer’s Disease. Umair Shabbir, et al. Antioxidants (Basel). 2021 Sep;10(9):1370. PMC8472599, F2
Possible Homo sapiens genes, matched automatically to the figure's text: HPSE, CRH, C1QL1, CXCL10, CXCL11, CXCL12, CXCL13, CXCL14, CXCL9, PF4, CXCL1, CXCL2, CXCL3, CXCL5, CXCL6, CXCL8, PPBP, SRGN, IRF6, POMC

Caption: The microbiota-gut-brain axis is the bidirectional pathway between intestinal microbiota, the gut, and the central nervous system. It can be modulated by gut microbiota through endocrine (cortisol), neural (enteric and vagus nervous system), and immune (cytokines) systems. Microbial metabolites (LPS, GABA, SCFA, and PPG) and other neurotransmitters also participate in GM modulation. Gut dysbiosis can alter the tryptophan levels, hormones, SCFA, immune system, and gut permeability. Furthermore, release of cytokines and chemokines contribute to neuroinflammation and activate HPA axis (affecting gut permeability, barrier function, and immune cells through the secretion of cortisol). HPA axis: hypothalamic-pituitary-adrenal axis, ACTH: adrenocorticotropic hormone, CRF: corticotropin-releasing factor, LPS: lipopolysaccharides, GABA: y-aminobutyric acid, PPG: peptidoglycans, SCFA: short-chain fatty acids.
